Automatic matches of the figure's words to Homo sapiens gene names (unchecked): TLR4, TLR9, MYD88, TRAF6, IRF3

Caption: Overview of the GO-induced cytokine response and autophagy mediated by the TLR4/TLR9 signaling pathway. GO treatment led to the activation of TLR4 and TLR9, which relayed signals through MyD88-TRAF6-NF-kB and ultimately gave rise to cytokine expression. However, GO-induced TLRs signaling neither elicited IFN-b expression nor activated IRF3, suggesting that TRIF and IRF3 were dispensable in the inflammatory response. Conversely, GO-induced TLR4-MyD88-TRAF6 and TLR4-TRIF signaling cascades signaled through Beclin 1 to initiate autophagy. GO engagement of TLR9 also activated MyD88 and TRAF6, leading to Beclin 1 and LC3 activation and subsequent autophagy. Adapted from Reference [] with permission, copyright © Elsevier, 2012.
Paper: Toxicology of Graphene-Based Nanomaterials. Gaurav Lalwani, et al. Adv Drug Deliv Rev. ;105(Pt B):109-144. PMC5039077, F23
Pathway figure: Overview of the GO-induced cytokine response and autophagy mediated by the TLR4/TLR9 signaling pathway
